4beta-hydroxycholesterol (cpd41470) in ModelSEED biochemistry

formula C27H46O2, charge 0; SMILES CC(C)CCC[C@@H](C)[C@H]1CC[C@H]2[C@@H]3CC=C4[C@@H](O)[C@@H](O)CC[C@]4(C)[C@H]3CC[C@]12C; InChIKey CZDKQKOAHAICSF-JSAMMMMSSA-N

Synonyms: (3beta,4beta)-cholest-5-ene-3,4-diol; cholest-5-en-3beta,4beta-diol; cholest-5-ene-3beta,4beta-diol

ChEBI 85778

Formed in:
- O2 + Cholesterol + reduced [NADPH--hemoprotein reductase] <=> H2O + H+ + 4beta-hydroxycholesterol + oxidized [NADPH--hemoprotein reductase] (rxn52219)
Consumed in:
- O2 + 4beta-hydroxycholesterol + reduced [NADPH--hemoprotein reductase] <=> H2O + H+ + 4beta,7alpha-dihydroxycholesterol + oxidized [NADPH--hemoprotein reductase] (rxn52217)
- O2 + 4beta-hydroxycholesterol + reduced [NADPH--hemoprotein reductase] <=> H2O + H+ + 4beta,24S-dihydroxycholesterol + oxidized [NADPH--hemoprotein reductase] (rxn52273)
- O2 + 2 H+ + 2 Reduced adrenodoxin + 4beta-hydroxycholesterol <=> H2O + 2 Oxidized adrenodoxin + (25R)-4beta,26-dihydroxycholesterol (rxn52282)